Reaction: H+ + NADPH + 2 Hydroxycobalamin <-> 2 H2O + NADP+ + 2 Cob(II)alamin (SABIO-RK)

Euglena gracilis: aquacobalamin reductase (NADPH) (EC 1.16.1.5), PNO (Q94IN5). Source: Purification and characterization of aquacobalamin reductase (NADPH) from Euglena gracilis (PMID 3114247).
  NADPH + Hydroxycobalamin + H+ => H2O + Cob(II)alamin + NADP+; rate law Michaelis-Menten; pH 7, 40 °C; Km(Hydroxycobalamin) 5.5e-05 M, concentration(Hydroxycobalamin) 0 to 0.0001 M, concentration(NADPH) 0.0002 M
  Hydroxycobalamin + H+ + NADPH => Cob(II)alamin + NADP+ + H2O; rate law Michaelis-Menten; pH 7, 40 °C; concentration(Hydroxycobalamin) 0.0002 M, Km(NADPH) 4.3e-05 M, concentration(NADPH) 0 to 0.0002 M